Protein: Irs1 (insulin receptor substrate 1)
Species: Rattus norvegicus
Database: PhosphoSitePlus regulatory sites
Protein type: Adaptor/scaffold; Motility/polarity/chemotaxis
UniProt: P35570

Modified sites with a known effect (20):
- S24 phosphorylation: GYLRKPKsMHKRFFV | domain PH | function: molecular association, regulation; intracellular localization | process: cell growth, altered | other binding: Other (disrupted) | note: disrupts binding to PI(4,5)P2 in vitro | PMID 16574739
- S302 phosphorylation: TRRSRTEsITATSPA | function: phosphorylation | note: inhibits phosphorylation of  PI3K, AKT, and eNOS | PMID 36207218
- S307 phosphorylation: TESITATsPASMVGG | function: molecular association, regulation; phosphorylation | process: signaling pathway regulation | protein binding: INSR (disrupted) | PMID 11160134; 11606564; 25978724
- S318 phosphorylation: MVGGKPGsFRVRASS | function: molecular association, regulation; phosphorylation | protein binding: INSR (disrupted) | note: Inhibits tyrosine phosphorylation | PMID 15069075
- S332 phosphorylation: SDGEGTMsRPASVDG | function: phosphorylation | note: decreases tyrosine phosphorylation of IRS-1 and Akt1 phosphorylation upon insulin stimulation | PMID 15574412
- S336 phosphorylation: GTMSRPAsVDGSPVS | function: phosphorylation | note: primes S332 for phosphorylation by GSK3B; decreases tyrosine phosphorylation of IRS-1 and Akt1 phosphorylation upon insulin stimulation | PMID 15574412
- S357 phosphorylation: HAHRHRGsSRLHPPL | function: molecular association, regulation; phosphorylation | protein binding: PKCD (induced) | note: leads to reduced phosphorylation of Akt | PMID 18285345
- S422 phosphorylation: PSDGGFIsSDEYGSS | function: protein degradation; molecular association, regulation; ubiquitination; phosphorylation | process: cell growth, inhibited; apoptosis, induced; signaling pathway regulation | protein binding: BTRC (induced) | note: inhibits phosphorylation of Akt and FOXO1/3a, PI3K/Akt pathway | PMID 30240640
- S570 phosphorylation: RLPGYRHsAFVPTHS | function: molecular association, regulation | protein binding: PIK3R1 (disrupted) | PMID 15134463
- Y608 phosphorylation: NLHTDDGyMPMSPGV | function: molecular association, regulation | protein binding: PIK3R1 (induced) | PMID 7504175; 7588273
- S612 phosphorylation: DDGYMPMsPGVAPVP | function: molecular association, regulation; enzymatic activity, inhibited | protein binding: PIK3R2 (disrupted); PIK3R1 (disrupted) | PMID 16354680; 8626671
- S632 phosphorylation: NGDYMPMsPKSVSAP | function: molecular association, regulation; enzymatic activity, inhibited | protein binding: PIK3R2 (disrupted); PIK3R1 (disrupted) | PMID 16354680; 8626671
- S635 phosphorylation: YMPMSPKsVSAPQQI | function: molecular association, regulation | protein binding: PIK3R1 (disrupted) | PMID 16354680
- S662 phosphorylation: PNGYMMMsPSGSCSP | function: enzymatic activity, inhibited | note: The serine phosphorylation sites negatively regulate PI3 kinase activity associated with IRS-1. | PMID 8626671
- S731 phosphorylation: TGDYMNMsPVGDSNT | function: enzymatic activity, inhibited | note: The serine phosphorylation sites negatively regulate PI3 kinase activity associated with IRS-1. | PMID 8626671
- Y895 phosphorylation: EPKSPGEyVNIEFGS | function: molecular association, regulation; phosphorylation | process: signaling pathway regulation | protein binding: GRB2 (induced); SHP-2 (induced) | note: regulates the insulin pathway; induces MAPK activation/phosphorylation | PMID 33824679; 7504175; 8196603
- Y939 phosphorylation: EETGSEEyMNMDLGP | function: molecular association, regulation | protein binding: PIK3R1 (induced) | PMID 7504175
- S1100 phosphorylation: GCRRRHSsETFSAPT | function: activity, inhibited | PMID 17709744; 36224569
- Y1172 phosphorylation: GLEKSLNyIDLDLVK | function: molecular association, regulation | protein binding: GRB2 (induced); SHP-2 (induced) | PMID 7504175; 7588273
- Y1222 phosphorylation: SSEDLSTyASINFQK | function: molecular association, regulation | protein binding: SHP-2 (induced) | PMID 7588273
